oligopeptidase A
KEGG ortholog K01414
Symbol: prlC
EC: 3.4.24.70

Functional classification
KEGG Orthology (KO) > Brite Hierarchies > Protein families: metabolism > Peptidases and inhibitors
Enzymes > 3. Hydrolases > 3.4  Acting on peptide bonds (peptidases) > 3.4.24  Metalloendopeptidases > 3.4.24.70  oligopeptidase A
Peptidases and inhibitors > Metallo peptidases > Family M3

Genes in model organisms
Drosophila melanogaster (fruit fly): CG11771
Arabidopsis thaliana (thale cress): AT5G10540, AT5G65620
Escherichia coli K-12 MG1655: prlC
Oryza sativa japonica (Japanese rice): 4331244
Pseudomonas aeruginosa PAO1: prlC
Synechocystis sp. PCC 6803: prlC

Cross-references
COG: COG0339

References
Conlin CA et al. Escherichia coli prlC encodes an endopeptidase and is homologous to the Salmonella typhimurium opdA gene. J Bacteriol 174:5881-7 (1992) PMID:1325967
Conlin CA and Miller CG. Cloning and nucleotide sequence of opdA, the gene encoding oligopeptidase A in Salmonella typhimurium. J Bacteriol 174:1631-40 (1992) PMID:1537805
